Ncf1: innate immunity interactions
Curated in InnateDB. Organism: Mus musculus.

- Gbp7 interacts with Ncf1 (physical association). anti tag coimmunoprecipitation, macrophage, ascites, PMID 21551061
- Irf8 interacts with Ncf1 (physical association; Ncf1 dna). chromatin immunoprecipitation array, macrophage, ascites, PMID 21731497